MNXR118427: kaempferide 3-glucoside L-rhamnosyltransferase

Reaction: UDP + kaempferide 3-O-[alpha-L-rhamnosyl-(1->6)]-beta-D-glucopyranoside + H(+) = UDP-beta-L-rhamnose + kaempferide 3-O-glucoside
Mass and charge balanced.
EC numbers: 2.4.1

The same reaction in each source database:
- MetaCyc RXN-13942 (kaempferide 3-glucoside L-rhamnosyltransferase): UDP-beta-L-rhamnose + kaempferide 3-O-glucoside => kaempferide 3-O-[alpha-L-rhamnosyl-(1->6)]-beta-D-glucopyranoside + UDP + H+
- ModelSEED rxn46697 (kaempferide 3-glucoside L-rhamnosyltransferase): UDP-L-rhamnose + kaempferide 3-O-glucoside = UDP + kaempferide 3-O-beta-D-glucopyranosyl -(1->2)-O-alpha-L-rhamnoside
